Ligand: B-9430
Type: peptide

Targets:
1. B1 receptor [Bdkrb1] (antagonist; pKi 6.6; mouse; PMID 9276157)
2. B1 receptor [BDKRB1] (antagonist; pKi 7.9; human; PMID 9276157, 8856115)
3. B1 receptor [Bdkrb1] (antagonist; pA2 6.1; mouse; PMID 9650825)
4. B1 receptor [BDKRB1] (antagonist; pA2 7.7; human; PMID 9650825)
5. B2 receptor [BDKRB2] (antagonist; pKi 8.6-9.6; human; PMID 9276157, 8856115)
6. B2 receptor [Bdkrb2] (antagonist; pKi 8.5-9.5; mouse; PMID 9276157)
7. B2 receptor [BDKRB2] (antagonist; pA2 8.4; human; PMID 9650825)